IREB2 (Homo sapiens): relations recorded in Recon X
Pathway Commons derived these pairs by rule from the database's reactions. Any PMIDs belong to those reactions, and may not test the pair.

IREB2 catalyses a step that follows the step catalysed by ALDH1B1 [PMID 9866202, 10419470, 10521434, 16489927, 17244191, 17244192]; ALDH2 [PMID 9866202, 10419470, 10521434, 16489927, 17244191, 17244192]; ALDH3A2 [PMID 9866202, 10419470, 10521434, 16489927, 17244191, 17244192]; ALDH7A1 [PMID 9866202, 10419470, 10521434, 16489927, 17244191, 17244192]; ALDH9A1 [PMID 9866202, 10419470, 10521434, 16489927, 17244191, 17244192]; SLC13A2 [PMID 8946005, 8967342, 10419470, 12177002, 12445824, 17244191 and 1 more]; SLC13A5 [PMID 8946005, 8967342, 10419470, 12177002, 12445824, 17244191 and 1 more].
IREB2 catalyses a step that precedes the step catalysed by ABCD1 [PMID 10419470, 14598172, 17244191, 17244192]; ACLY [PMID 2295639, 10419470, 17244191, 17244192]; ALDH1B1 [PMID 9866202, 10419470, 10521434, 16489927, 17244191, 17244192]; ALDH2 [PMID 9866202, 10419470, 10521434, 16489927, 17244191, 17244192]; ALDH3A2 [PMID 9866202, 10419470, 10521434, 16489927, 17244191, 17244192]; ALDH7A1 [PMID 9866202, 10419470, 10521434, 16489927, 17244191, 17244192]; ALDH9A1 [PMID 9866202, 10419470, 10521434, 16489927, 17244191, 17244192]; CLYBL [PMID 10419470, 11741334, 17244191, 17244192]; IDH1 [PMID 10419470, 10521434, 17244191, 17244192]; SLC13A2 [PMID 8946005, 8967342, 10419470, 12177002, 12445824, 17244191 and 1 more]; SLC13A5 [PMID 8946005, 8967342, 10419470, 12177002, 12445824, 17244191 and 1 more].
IREB2 controls consumption of citrate(3-) [PMID 10419470, 17244191, 17244192]; isocitrate(3-) [PMID 10419470, 17244191, 17244192].
IREB2 controls production of citrate(3-) [PMID 10419470, 17244191, 17244192]; isocitrate(3-) [PMID 10419470, 17244191, 17244192].